Iridodial (cpd03616) in ModelSEED biochemistry

formula C10H16O2, charge 0, mass 168.0; SMILES C[C@H](C=O)[C@H]1CC[C@H](C)[C@H]1C=O; InChIKey HMCYXRFNNOPPPR-SGIHWFKDSA-N

Synonyms: cis-trans-Iridodial

KEGG C06069

Formed in:
- Geraniol => Iridodial (rxn12142)
- 2 H+ + 8-Oxogeranial => Iridodial (rxn15295)
Consumed in:
- Iridodial => Geranyldiphosphate (rxn01470)
- Iridodial => Iridotrial (rxn03449)